OAZ2 (Homo sapiens): relations recorded in Comparative Toxicogenomics Database
This database curates links between chemicals and genes. Its gene-to-gene pairs are inferred by rule, often only because both genes are linked to the same chemical, so the cited papers may not show a direct effect.

OAZ2 has its state changed by AQP7 [PMID 11972053, 32406909]; AQP9 [PMID 11972053, 19341753, 32406909]; AS3MT [PMID 28537708, 32406909]; CTSL [PMID 23968587, 32406909]; GSTO1 [PMID 16930657, 32406909]; PNP [PMID 12928150, 19248796, 32406909]; SLCO1B1 [PMID 16479312, 32406909].
OAZ2 is affected by 17beta-estradiol [PMID 19167446, 31614463]; Delta(9)-tetrahydrocannabinol [PMID 32272438]; Enterolactone [PMID 19167446]; Resveratrol [PMID 23557933]; Selenium [PMID 19244175]; Vitamin E [PMID 19244175]; all-trans-retinoic acid [PMID 21934132]; arsenite(3-) [PMID 32406909]; atrazine [PMID 22378314]; benzo[a]pyrene [PMID 21569818, 26238291]; carbamazepine [PMID 25979313]; cisplatin [PMID 27392435]; copper(II) sulfate [PMID 19549813]; coumestrol [PMID 19167446]; cyclosporin A [PMID 20106945, 25562108, 27989131]; leflunomide [PMID 28988120]; phenobarbital [PMID 19159669]; sunitinib [PMID 31533062]; temozolomide [PMID 31758290]; testosterone enanthate [PMID 17440010]; trichostatin A [PMID 28542535]; urethane [PMID 28818685]; valproic acid [PMID 23179753, 25979313].
OAZ2 is in a complex with G3BP1.